RHEA:13717: 1-deoxy-D-xylulose-5-phosphate reductoisomerase (part 3 of 3)

- Pelodictyon phaeoclathratiforme (strain DSM 5477 / BU-1): dxr, 1-deoxy-D-xylulose 5-phosphate reductoisomerase (B4SAR7; physiological direction right-to-left; by sequence model)
- Pelotomaculum thermopropionicum (strain DSM 13744 / JCM 10971 / SI): dxr, 1-deoxy-D-xylulose 5-phosphate reductoisomerase (A5D2U3; physiological direction right-to-left; by sequence model)
- Persephonella marina (strain DSM 14350 / EX-H1): dxr, 1-deoxy-D-xylulose 5-phosphate reductoisomerase (C0QTC4; physiological direction right-to-left; by sequence model)
- Phocaeicola vulgatus (strain ATCC 8482 / DSM 1447 / JCM 5826 / CCUG 4940 / NBRC 14291 / NCTC 11154) (Bacteroides vulgatus): dxr, 1-deoxy-D-xylulose 5-phosphate reductoisomerase (A6L0W8; physiological direction right-to-left; by sequence model)
- Photobacterium profundum (strain SS9): dxr, 1-deoxy-D-xylulose 5-phosphate reductoisomerase (Q6LN30; physiological direction right-to-left; by sequence model)
- Photorhabdus laumondii subsp. laumondii (strain DSM 15139 / CIP 105565 / TT01) (Photorhabdus luminescens subsp. laumondii): dxr, 1-deoxy-D-xylulose 5-phosphate reductoisomerase (Q7N8P3; physiological direction right-to-left; by sequence model)
- Porphyromonas gingivalis (strain ATCC 33277 / DSM 20709 / CIP 103683 / JCM 12257 / NCTC 11834 / 2561): dxr, 1-deoxy-D-xylulose 5-phosphate reductoisomerase (B2RJX5; physiological direction right-to-left; by sequence model)
- Porphyromonas gingivalis (strain ATCC BAA-308 / W83): dxr, 1-deoxy-D-xylulose 5-phosphate reductoisomerase (Q7MUW3; physiological direction right-to-left; by sequence model)
- Prochlorococcus marinus (strain MIT 9312): dxr, 1-deoxy-D-xylulose 5-phosphate reductoisomerase (Q319Z8; physiological direction right-to-left; by sequence model)
- Prochlorococcus marinus (strain MIT 9313): dxr, 1-deoxy-D-xylulose 5-phosphate reductoisomerase (Q7V6J8; physiological direction right-to-left; by sequence model)
- Prochlorococcus marinus (strain MIT 9515): dxr, 1-deoxy-D-xylulose 5-phosphate reductoisomerase (A2BXK2; physiological direction right-to-left; by sequence model)
- Prochlorococcus marinus (strain NATL1A): dxr, 1-deoxy-D-xylulose 5-phosphate reductoisomerase (A2C3T8; physiological direction right-to-left; by sequence model)
- Prochlorococcus marinus (strain NATL2A): dxr, 1-deoxy-D-xylulose 5-phosphate reductoisomerase (Q46JT6; physiological direction right-to-left; by sequence model)
- Prochlorococcus marinus (strain SARG / CCMP1375 / SS120): dxr, 1-deoxy-D-xylulose 5-phosphate reductoisomerase (Q7VB62; physiological direction right-to-left; by sequence model)
- Prochlorococcus marinus subsp. pastoris (strain CCMP1986 / NIES-2087 / MED4): dxr, 1-deoxy-D-xylulose 5-phosphate reductoisomerase (Q7V0W0; physiological direction right-to-left; by sequence model)
- Prosthecochloris aestuarii (strain DSM 271 / SK 413): dxr, 1-deoxy-D-xylulose 5-phosphate reductoisomerase (B4S387; physiological direction right-to-left; by sequence model)
- Proteus mirabilis (strain HI4320): dxr, 1-deoxy-D-xylulose 5-phosphate reductoisomerase (B4F2C9; physiological direction right-to-left; by sequence model)
- Protochlamydia amoebophila (strain UWE25): dxr, 1-deoxy-D-xylulose 5-phosphate reductoisomerase (Q6MEL5; physiological direction right-to-left; by sequence model)
- Pseudarthrobacter chlorophenolicus (strain ATCC 700700 / DSM 12829 / CIP 107037 / JCM 12360 / KCTC 9906 / NCIMB 13794 / A6) (Arthrobacter chlorophenolicus): dxr, 1-deoxy-D-xylulose 5-phosphate reductoisomerase (B8HFR2; physiological direction right-to-left; by sequence model)
- Pseudomonas aeruginosa (strain ATCC 15692 / DSM 22644 / CIP 104116 / JCM 14847 / LMG 12228 / 1C / PRS 101 / PAO1): dxr, 1-deoxy-D-xylulose 5-phosphate reductoisomerase (Q9KGU6; physiological direction right-to-left; by sequence model)
- Pseudomonas aeruginosa (strain LESB58): dxr, 1-deoxy-D-xylulose 5-phosphate reductoisomerase (B7V7G3; physiological direction right-to-left; by sequence model)
- Pseudomonas aeruginosa (strain UCBPP-PA14): dxr, 1-deoxy-D-xylulose 5-phosphate reductoisomerase (Q02RC2; physiological direction right-to-left; by sequence model)
- Pseudomonas fluorescens (strain ATCC BAA-477 / NRRL B-23932 / Pf-5): dxr, 1-deoxy-D-xylulose 5-phosphate reductoisomerase (Q4KHH0; physiological direction right-to-left; by sequence model)
- Pseudomonas fluorescens (strain Pf0-1): dxr, 1-deoxy-D-xylulose 5-phosphate reductoisomerase (Q3KHA6; physiological direction right-to-left; by sequence model)
- Pseudomonas fluorescens (strain SBW25): dxr, 1-deoxy-D-xylulose 5-phosphate reductoisomerase (C3K601; physiological direction right-to-left; by sequence model)
- Pseudomonas paraeruginosa (strain DSM 24068 / PA7) (Pseudomonas aeruginosa (strain PA7)): dxr, 1-deoxy-D-xylulose 5-phosphate reductoisomerase (A6V1D8; physiological direction right-to-left; by sequence model)
- Pseudomonas putida (strain ATCC 47054 / DSM 6125 / CFBP 8728 / NCIMB 11950 / KT2440): dxr, 1-deoxy-D-xylulose 5-phosphate reductoisomerase (Q88MH4; physiological direction right-to-left; by sequence model)
- Pseudomonas putida (strain ATCC 700007 / DSM 6899 / JCM 31910 / BCRC 17059 / LMG 24140 / F1): dxr, 1-deoxy-D-xylulose 5-phosphate reductoisomerase (A5W844; physiological direction right-to-left; by sequence model)
- Pseudomonas putida (strain GB-1): dxr, 1-deoxy-D-xylulose 5-phosphate reductoisomerase (B0KSA5; physiological direction right-to-left; by sequence model)
- Pseudomonas putida (strain W619): dxr, 1-deoxy-D-xylulose 5-phosphate reductoisomerase (B1JBQ4; physiological direction right-to-left; by sequence model)
- Pseudomonas savastanoi pv. phaseolicola (strain 1448A / Race 6) (Pseudomonas syringae pv. phaseolicola (strain 1448A / Race 6)): dxr, 1-deoxy-D-xylulose 5-phosphate reductoisomerase (Q48F65; physiological direction right-to-left; by sequence model)
- Pseudomonas syringae pv. syringae (strain B728a): dxr, 1-deoxy-D-xylulose 5-phosphate reductoisomerase (Q4ZWS2; physiological direction right-to-left; by sequence model)
- Pseudomonas syringae pv. tomato (strain ATCC BAA-871 / DC3000): dxr, 1-deoxy-D-xylulose 5-phosphate reductoisomerase (Q886N7; physiological direction right-to-left; by sequence model)
- Pseudothermotoga lettingae (strain ATCC BAA-301 / DSM 14385 / NBRC 107922 / TMO) (Thermotoga lettingae): dxr, 1-deoxy-D-xylulose 5-phosphate reductoisomerase (A8F4Z0; physiological direction right-to-left; by sequence model)
- Psychrobacter arcticus (strain DSM 17307 / VKM B-2377 / 273-4): dxr, 1-deoxy-D-xylulose 5-phosphate reductoisomerase (Q4FRH9; physiological direction right-to-left; by sequence model)
- Psychrobacter cryohalolentis (strain ATCC BAA-1226 / DSM 17306 / VKM B-2378 / K5): dxr, 1-deoxy-D-xylulose 5-phosphate reductoisomerase (Q1QA16; physiological direction right-to-left; by sequence model)
- Psychrobacter sp. (strain PRwf-1): dxr, 1-deoxy-D-xylulose 5-phosphate reductoisomerase (A5WGE7; physiological direction right-to-left; by sequence model)
- Psychromonas ingrahamii (strain DSM 17664 / CCUG 51855 / 37): dxr, 1-deoxy-D-xylulose 5-phosphate reductoisomerase (A1SYV7; physiological direction right-to-left; by sequence model)
- Ralstonia nicotianae (strain ATCC BAA-1114 / GMI1000) (Ralstonia solanacearum): dxr, 1-deoxy-D-xylulose 5-phosphate reductoisomerase (Q8XZI5; physiological direction right-to-left; by sequence model)
- Ralstonia pickettii (strain 12J): dxr, 1-deoxy-D-xylulose 5-phosphate reductoisomerase (B2UB12; physiological direction right-to-left; by sequence model)
- Rhizobium etli (strain ATCC 51251 / DSM 11541 / JCM 21823 / NBRC 15573 / CFN 42): dxr, 1-deoxy-D-xylulose 5-phosphate reductoisomerase (Q2K3K0; physiological direction right-to-left; by sequence model)
- Rhizobium etli (strain CIAT 652): dxr, 1-deoxy-D-xylulose 5-phosphate reductoisomerase (B3PQ37; physiological direction right-to-left; by sequence model)
- Rhizobium johnstonii (strain DSM 114642 / LMG 32736 / 3841) (Rhizobium leguminosarum bv. viciae): dxr, 1-deoxy-D-xylulose 5-phosphate reductoisomerase (Q1MB26; physiological direction right-to-left; by sequence model)
- Rhizobium meliloti (strain 1021) (Ensifer meliloti) (Sinorhizobium meliloti): dxr, 1-deoxy-D-xylulose 5-phosphate reductoisomerase (Q92LP6; physiological direction right-to-left; by sequence model)
- Rhizobium rhizogenes (strain K84 / ATCC BAA-868) (Agrobacterium radiobacter): dxr, 1-deoxy-D-xylulose 5-phosphate reductoisomerase (B9JBW0; physiological direction right-to-left; by sequence model)
- Rhodococcus jostii (strain RHA1): dxr, 1-deoxy-D-xylulose 5-phosphate reductoisomerase (Q0S275; physiological direction right-to-left; by sequence model)
- Rhodopirellula baltica (strain DSM 10527 / NCIMB 13988 / SH1): dxr, 1-deoxy-D-xylulose 5-phosphate reductoisomerase (Q7URM5; physiological direction right-to-left; by sequence model)
- Rhodopseudomonas palustris (strain ATCC BAA-98 / CGA009): dxr, 1-deoxy-D-xylulose 5-phosphate reductoisomerase (Q6N5Q6; physiological direction right-to-left; by sequence model)
- Rhodopseudomonas palustris (strain BisA53): dxr, 1-deoxy-D-xylulose 5-phosphate reductoisomerase (Q07NI7; physiological direction right-to-left; by sequence model)
- Rhodopseudomonas palustris (strain BisB18): dxr, 1-deoxy-D-xylulose 5-phosphate reductoisomerase (Q215E3; physiological direction right-to-left; by sequence model)
- Rhodopseudomonas palustris (strain BisB5): dxr, 1-deoxy-D-xylulose 5-phosphate reductoisomerase (Q136B0; physiological direction right-to-left; by sequence model)
- Rhodopseudomonas palustris (strain HaA2): dxr, 1-deoxy-D-xylulose 5-phosphate reductoisomerase (Q2IW86; physiological direction right-to-left; by sequence model)
- Rhodopseudomonas palustris (strain TIE-1): dxr, 1-deoxy-D-xylulose 5-phosphate reductoisomerase (B3Q7J8; physiological direction right-to-left; by sequence model)
- Rhodospirillum centenum (strain ATCC 51521 / SW): dxr, 1-deoxy-D-xylulose 5-phosphate reductoisomerase (B6ISU5; physiological direction right-to-left; by sequence model)
- Rippkaea orientalis (strain PCC 8801 / RF-1) (Cyanothece sp. (strain PCC 8801)): dxr, 1-deoxy-D-xylulose 5-phosphate reductoisomerase (B7K5G6; physiological direction right-to-left; by sequence model)
- Ruegeria pomeroyi (strain ATCC 700808 / DSM 15171 / DSS-3) (Silicibacter pomeroyi): dxr, 1-deoxy-D-xylulose 5-phosphate reductoisomerase (Q5LSU9; physiological direction right-to-left; by sequence model)
- Ruegeria sp. (strain TM1040) (Silicibacter sp.): dxr, 1-deoxy-D-xylulose 5-phosphate reductoisomerase (Q1GGS3; physiological direction right-to-left; by sequence model)
- Ruminiclostridium cellulolyticum (strain ATCC 35319 / DSM 5812 / JCM 6584 / H10) (Clostridium cellulolyticum): dxr, 1-deoxy-D-xylulose 5-phosphate reductoisomerase (B8I6D9; physiological direction right-to-left; by sequence model)
- Ruthia magnifica subsp. Calyptogena magnifica: dxr, 1-deoxy-D-xylulose 5-phosphate reductoisomerase (A1AV71; physiological direction right-to-left; by sequence model)
- Saccharophagus degradans (strain 2-40 / ATCC 43961 / DSM 17024): dxr, 1-deoxy-D-xylulose 5-phosphate reductoisomerase (Q21HH8; physiological direction right-to-left; by sequence model)
- Salmonella choleraesuis (strain SC-B67): dxr, 1-deoxy-D-xylulose 5-phosphate reductoisomerase (Q57T35; physiological direction right-to-left; by sequence model)
- Salmonella paratyphi A (strain ATCC 9150 / SARB42): dxr, 1-deoxy-D-xylulose 5-phosphate reductoisomerase (Q5PD59; physiological direction right-to-left; by sequence model)
- Salmonella typhi: dxr, 1-deoxy-D-xylulose 5-phosphate reductoisomerase (Q8Z9A6; physiological direction right-to-left; by sequence model)
- Salmonella typhimurium (strain LT2 / SGSC1412 / ATCC 700720): dxr, 1-deoxy-D-xylulose 5-phosphate reductoisomerase (Q8ZRP3; physiological direction right-to-left; by sequence model)
- Serratia proteamaculans (strain 568): dxr, 1-deoxy-D-xylulose 5-phosphate reductoisomerase (A8GIE2; physiological direction right-to-left; by sequence model)
- Shewanella amazonensis (strain ATCC BAA-1098 / SB2B): dxr, 1-deoxy-D-xylulose 5-phosphate reductoisomerase (A1S4P6; physiological direction right-to-left; by sequence model)
- Shewanella baltica (strain OS155 / ATCC BAA-1091): dxr, 1-deoxy-D-xylulose 5-phosphate reductoisomerase (A3D2L1; physiological direction right-to-left; by sequence model)
- Shewanella baltica (strain OS195): dxr, 1-deoxy-D-xylulose 5-phosphate reductoisomerase (A9KUL1; physiological direction right-to-left; by sequence model)
- Shewanella baltica (strain OS223): dxr, 1-deoxy-D-xylulose 5-phosphate reductoisomerase (B8E7R0; physiological direction right-to-left; by sequence model)
- Shewanella frigidimarina (strain NCIMB 400): dxr, 1-deoxy-D-xylulose 5-phosphate reductoisomerase (Q085D6; physiological direction right-to-left; by sequence model)
- Shewanella halifaxensis (strain HAW-EB4): dxr, 1-deoxy-D-xylulose 5-phosphate reductoisomerase (B0TP77; physiological direction right-to-left; by sequence model)
- Shewanella loihica (strain ATCC BAA-1088 / PV-4): dxr, 1-deoxy-D-xylulose 5-phosphate reductoisomerase (A3QG97; physiological direction right-to-left; by sequence model)
- Shewanella oneidensis (strain ATCC 700550 / JCM 31522 / CIP 106686 / LMG 19005 / NCIMB 14063 / MR-1): dxr, 1-deoxy-D-xylulose 5-phosphate reductoisomerase (Q8EGG9; physiological direction right-to-left; by sequence model)
- Shewanella pealeana (strain ATCC 700345 / ANG-SQ1): dxr, 1-deoxy-D-xylulose 5-phosphate reductoisomerase (A8H6L0; physiological direction right-to-left; by sequence model)
- Shewanella piezotolerans (strain WP3 / JCM 13877): dxr, 1-deoxy-D-xylulose 5-phosphate reductoisomerase (B8CQ79; physiological direction right-to-left; by sequence model)
- Shewanella sediminis (strain HAW-EB3): dxr, 1-deoxy-D-xylulose 5-phosphate reductoisomerase (A8FY36; physiological direction right-to-left; by sequence model)
- Shewanella sp. (strain ANA-3): dxr, 1-deoxy-D-xylulose 5-phosphate reductoisomerase (A0KZ17; physiological direction right-to-left; by sequence model)
- Shewanella sp. (strain MR-4): dxr, 1-deoxy-D-xylulose 5-phosphate reductoisomerase (Q0HGW1; physiological direction right-to-left; by sequence model)
- Shewanella sp. (strain MR-7): dxr, 1-deoxy-D-xylulose 5-phosphate reductoisomerase (Q0HT68; physiological direction right-to-left; by sequence model)
- Shewanella woodyi (strain ATCC 51908 / MS32): dxr, 1-deoxy-D-xylulose 5-phosphate reductoisomerase (B1KNT7; physiological direction right-to-left; by sequence model)
- Shigella flexneri: dxr, 1-deoxy-D-xylulose 5-phosphate reductoisomerase (Q83MD3; physiological direction right-to-left; by sequence model)
- Shouchella clausii (strain KSM-K16) (Alkalihalobacillus clausii): dxr, 1-deoxy-D-xylulose 5-phosphate reductoisomerase (Q5WFT4; physiological direction right-to-left; by sequence model)
- Sinorhizobium fredii (strain NBRC 101917 / NGR234): dxr, 1-deoxy-D-xylulose 5-phosphate reductoisomerase (C3M9M8; physiological direction right-to-left; by sequence model)
- Sinorhizobium medicae (strain WSM419) (Ensifer medicae): dxr, 1-deoxy-D-xylulose 5-phosphate reductoisomerase (A6UDH9; physiological direction right-to-left; by sequence model)
- Sodalis glossinidius (strain morsitans): dxr, 1-deoxy-D-xylulose 5-phosphate reductoisomerase (Q2NRL1; physiological direction right-to-left; by sequence model)
- Solibacter usitatus (strain Ellin6076): dxr, 1-deoxy-D-xylulose 5-phosphate reductoisomerase (Q01QM3; physiological direction right-to-left; by sequence model)
- Streptomyces avermitilis (strain ATCC 31267 / DSM 46492 / JCM 5070 / NBRC 14893 / NCIMB 12804 / NRRL 8165 / MA-4680): dxr, 1-deoxy-D-xylulose 5-phosphate reductoisomerase (Q82K41; physiological direction right-to-left; by sequence model)
- Streptomyces coelicolor (strain ATCC BAA-471 / A3(2) / M145): dxr, 1-deoxy-D-xylulose 5-phosphate reductoisomerase (Q9KYS1; physiological direction right-to-left; by sequence model)
- Stutzerimonas stutzeri (strain A1501) (Pseudomonas stutzeri): dxr, 1-deoxy-D-xylulose 5-phosphate reductoisomerase (A4VJS7; physiological direction right-to-left; by sequence model)
- Sulfurihydrogenibium sp. (strain YO3AOP1): dxr, 1-deoxy-D-xylulose 5-phosphate reductoisomerase (B2V847; physiological direction right-to-left; by sequence model)
- Symbiobacterium thermophilum (strain DSM 24528 / JCM 14929 / IAM 14863 / T): dxr, 1-deoxy-D-xylulose 5-phosphate reductoisomerase (Q67PA9; physiological direction right-to-left; by sequence model)
- Synechococcus elongatus (strain ATCC 33912 / PCC 7942 / FACHB-805) (Anacystis nidulans R2): dxr, 1-deoxy-D-xylulose 5-phosphate reductoisomerase (Q31N26; physiological direction right-to-left; by sequence model)
- Synechococcus sp. (strain CC9311): dxr, 1-deoxy-D-xylulose 5-phosphate reductoisomerase (Q0IBN9; physiological direction right-to-left; by sequence model)
- Synechococcus sp. (strain CC9605): dxr, 1-deoxy-D-xylulose 5-phosphate reductoisomerase (Q3AI71; physiological direction right-to-left; by sequence model)
- Synechococcus sp. (strain CC9902): dxr, 1-deoxy-D-xylulose 5-phosphate reductoisomerase (Q3AZ20; physiological direction right-to-left; by sequence model)
- Synechococcus sp. (strain JA-2-3B'a(2-13)) (Cyanobacteria bacterium Yellowstone B-Prime): dxr, 1-deoxy-D-xylulose 5-phosphate reductoisomerase (Q2JM39; physiological direction right-to-left; by sequence model)
- Synechococcus sp. (strain JA-3-3Ab) (Cyanobacteria bacterium Yellowstone A-Prime): dxr, 1-deoxy-D-xylulose 5-phosphate reductoisomerase (Q2JXQ9; physiological direction right-to-left; by sequence model)
- Synechocystis sp. (strain ATCC 27184 / PCC 6803 / Kazusa): dxr, 1-deoxy-D-xylulose 5-phosphate reductoisomerase (Q55663; physiological direction right-to-left; by sequence model)
- Thermoanaerobacter pseudethanolicus (strain ATCC 33223 / 39E) (Clostridium thermohydrosulfuricum): dxr, 1-deoxy-D-xylulose 5-phosphate reductoisomerase (B0K9Q9; physiological direction right-to-left; by sequence model)
- Thermoanaerobacter sp. (strain X514): dxr, 1-deoxy-D-xylulose 5-phosphate reductoisomerase (B0K1E5; physiological direction right-to-left; by sequence model)
- Thermodesulfovibrio yellowstonii (strain ATCC 51303 / DSM 11347 / YP87): dxr, 1-deoxy-D-xylulose 5-phosphate reductoisomerase (B5YI09; physiological direction right-to-left; by sequence model)
- Thermomicrobium roseum (strain ATCC 27502 / DSM 5159 / P-2): dxr, 1-deoxy-D-xylulose 5-phosphate reductoisomerase (B9L006; physiological direction right-to-left; by sequence model)
- Thermosynechococcus vestitus (strain NIES-2133 / IAM M-273 / BP-1): dxr, 1-deoxy-D-xylulose 5-phosphate reductoisomerase (Q8DK30; physiological direction right-to-left; by sequence model)
- Thermotoga maritima (strain ATCC 43589 / DSM 3109 / JCM 10099 / NBRC 100826 / MSB8): dxr, 1-deoxy-D-xylulose 5-phosphate reductoisomerase (Q9WZZ1; physiological direction right-to-left; by sequence model)
- Thermotoga neapolitana (strain ATCC 49049 / DSM 4359 / NBRC 107923 / NS-E): dxr, 1-deoxy-D-xylulose 5-phosphate reductoisomerase (B9KA80; physiological direction right-to-left; by sequence model)
- Thermotoga petrophila (strain ATCC BAA-488 / DSM 13995 / JCM 10881 / RKU-1): dxr, 1-deoxy-D-xylulose 5-phosphate reductoisomerase (A5IIP4; physiological direction right-to-left; by sequence model)
- Thermus thermophilus (strain ATCC 27634 / DSM 579 / HB8): dxr, 1-deoxy-D-xylulose 5-phosphate reductoisomerase (Q5SJZ6; physiological direction right-to-left; by sequence model)
- Thermus thermophilus (strain ATCC BAA-163 / DSM 7039 / HB27): dxr, 1-deoxy-D-xylulose 5-phosphate reductoisomerase (Q72KE2; physiological direction right-to-left; by sequence model)
- Thymus vulgaris (Thyme): DXR, 1-deoxy-D-xylulose 5-phosphate reductoisomerase (A0A1U9X9N3; physiological direction right-to-left; by similarity)
- Tolumonas auensis (strain DSM 9187 / NBRC 110442 / TA 4): dxr, 1-deoxy-D-xylulose 5-phosphate reductoisomerase (C4L858; physiological direction right-to-left; by sequence model)
- Treponema denticola (strain ATCC 35405 / DSM 14222 / CIP 103919 / JCM 8153 / KCTC 15104): dxr, 1-deoxy-D-xylulose 5-phosphate reductoisomerase (Q73K78; physiological direction right-to-left; by sequence model)
- Treponema pallidum (strain DSM 117211 / Nichols): dxr, 1-deoxy-D-xylulose 5-phosphate reductoisomerase (O83610; physiological direction right-to-left; by sequence model)
- Trichlorobacter lovleyi (strain ATCC BAA-1151 / DSM 17278 / SZ) (Geobacter lovleyi): dxr, 1-deoxy-D-xylulose 5-phosphate reductoisomerase (B3E7B0; physiological direction right-to-left; by sequence model)
- Trichormus variabilis (strain ATCC 29413 / PCC 7937) (Anabaena variabilis): dxr, 1-deoxy-D-xylulose 5-phosphate reductoisomerase (Q3MDL2; physiological direction right-to-left; by sequence model)
- Tropheryma whipplei (strain TW08/27) (Whipple's bacillus): dxr, 1-deoxy-D-xylulose 5-phosphate reductoisomerase (Q83IC8; physiological direction right-to-left; by sequence model)
- Tropheryma whipplei (strain Twist) (Whipple's bacillus): dxr, 1-deoxy-D-xylulose 5-phosphate reductoisomerase (Q83GY8; physiological direction right-to-left; by sequence model)
- Vesicomyosocius okutanii subsp. Calyptogena okutanii (strain HA): dxr, 1-deoxy-D-xylulose 5-phosphate reductoisomerase (A5CY29; physiological direction right-to-left; by sequence model)
- Vibrio campbellii (strain ATCC BAA-1116): dxr, 1-deoxy-D-xylulose 5-phosphate reductoisomerase (A7MXZ4; physiological direction right-to-left; by sequence model)
- Vibrio cholerae serotype O1 (strain ATCC 39315 / El Tor Inaba N16961): dxr, 1-deoxy-D-xylulose 5-phosphate reductoisomerase (Q9KPV8; physiological direction right-to-left; by sequence model)
- Vibrio cholerae serotype O1 (strain ATCC 39541 / Classical Ogawa 395 / O395): dxr, 1-deoxy-D-xylulose 5-phosphate reductoisomerase (A5F615; physiological direction right-to-left; by sequence model)
- Vibrio cholerae serotype O1 (strain M66-2): dxr, 1-deoxy-D-xylulose 5-phosphate reductoisomerase (C3LQ26; physiological direction right-to-left; by sequence model)
- Vibrio parahaemolyticus serotype O3:K6 (strain RIMD 2210633): dxr, 1-deoxy-D-xylulose 5-phosphate reductoisomerase (Q87ME3; physiological direction right-to-left; by sequence model)
- Vibrio vulnificus (strain CMCP6): dxr, 1-deoxy-D-xylulose 5-phosphate reductoisomerase (Q8DBF5; physiological direction right-to-left; by sequence model)
- Vibrio vulnificus (strain YJ016): dxr, 1-deoxy-D-xylulose 5-phosphate reductoisomerase (Q7MIG6; physiological direction right-to-left; by sequence model)
- Wigglesworthia glossinidia brevipalpis: dxr, 1-deoxy-D-xylulose 5-phosphate reductoisomerase (Q8D2G6; physiological direction right-to-left; by sequence model)
- Wolbachia pipientis subsp. Culex pipiens (strain wPip): dxr, 1-deoxy-D-xylulose 5-phosphate reductoisomerase (B3CN89; physiological direction right-to-left; by sequence model)
- Wolbachia pipientis wMel: dxr, 1-deoxy-D-xylulose 5-phosphate reductoisomerase (Q73GG3; physiological direction right-to-left; by sequence model)
- Wolbachia sp. subsp. Brugia malayi (strain TRS): dxr, 1-deoxy-D-xylulose 5-phosphate reductoisomerase (Q5GTA4; physiological direction right-to-left; by sequence model)
- Wolbachia sp. subsp. Drosophila simulans (strain wRi): dxr, 1-deoxy-D-xylulose 5-phosphate reductoisomerase (C0R414; physiological direction right-to-left; by sequence model)
- Wolinella succinogenes (strain ATCC 29543 / DSM 1740 / CCUG 13145 / JCM 31913 / LMG 7466 / NCTC 11488 / FDC 602W) (Vibrio succinogenes): dxr, 1-deoxy-D-xylulose 5-phosphate reductoisomerase (Q7M9M7; physiological direction right-to-left; by sequence model)
- Xanthomonas campestris pv. campestris (strain 8004): dxr, 1-deoxy-D-xylulose 5-phosphate reductoisomerase (Q4USQ4; physiological direction right-to-left; by sequence model)
- Xanthomonas campestris pv. campestris (strain ATCC 33913 / DSM 3586 / NCPPB 528 / LMG 568 / P 25): dxr, 1-deoxy-D-xylulose 5-phosphate reductoisomerase (Q8PAV9; physiological direction right-to-left; by sequence model)
- Xanthomonas campestris pv. campestris (strain B100): dxr, 1-deoxy-D-xylulose 5-phosphate reductoisomerase (B0RW72; physiological direction right-to-left; by sequence model)
- Xanthomonas citri pv. citri (strain 306): dxr, 1-deoxy-D-xylulose 5-phosphate reductoisomerase (Q8PML1; physiological direction right-to-left; by sequence model)
- Xanthomonas euvesicatoria pv. vesicatoria (strain 85-10) (Xanthomonas campestris pv. vesicatoria): dxr, 1-deoxy-D-xylulose 5-phosphate reductoisomerase (Q3BVL0; physiological direction right-to-left; by sequence model)
- Xanthomonas oryzae pv. oryzae (strain KACC10331 / KXO85): dxr, 1-deoxy-D-xylulose 5-phosphate reductoisomerase (Q5H1E7; physiological direction right-to-left; by sequence model)
- Xanthomonas oryzae pv. oryzae (strain MAFF 311018): dxr, 1-deoxy-D-xylulose 5-phosphate reductoisomerase (Q2P4B2; physiological direction right-to-left; by sequence model)
- Xanthomonas oryzae pv. oryzae (strain PXO99A): dxr, 1-deoxy-D-xylulose 5-phosphate reductoisomerase (B2SR05; physiological direction right-to-left; by sequence model)
- Xylella fastidiosa (strain 9a5c): dxr, 1-deoxy-D-xylulose 5-phosphate reductoisomerase (Q9PEI0; physiological direction right-to-left; by sequence model)
- Xylella fastidiosa (strain M12): dxr, 1-deoxy-D-xylulose 5-phosphate reductoisomerase (B0U242; physiological direction right-to-left; by sequence model)
- Xylella fastidiosa (strain M23): dxr, 1-deoxy-D-xylulose 5-phosphate reductoisomerase (B2I7P4; physiological direction right-to-left; by sequence model)
- Xylella fastidiosa (strain Temecula1 / ATCC 700964): dxr, 1-deoxy-D-xylulose 5-phosphate reductoisomerase (Q87EH9; physiological direction right-to-left; by sequence model)
- Yersinia enterocolitica serotype O:8 / biotype 1B (strain NCTC 13174 / 8081): dxr, 1-deoxy-D-xylulose 5-phosphate reductoisomerase (A1JP78; physiological direction right-to-left; by sequence model)
- Yersinia pestis: dxr, 1-deoxy-D-xylulose 5-phosphate reductoisomerase (Q8ZH62; physiological direction right-to-left; by sequence model)
- Yersinia pestis (strain Pestoides F): dxr, 1-deoxy-D-xylulose 5-phosphate reductoisomerase (A4TL87; physiological direction right-to-left; by sequence model)
- Yersinia pestis bv. Antiqua (strain Angola): dxr, 1-deoxy-D-xylulose 5-phosphate reductoisomerase (A9R392; physiological direction right-to-left; by sequence model)
- Yersinia pestis bv. Antiqua (strain Antiqua): dxr, 1-deoxy-D-xylulose 5-phosphate reductoisomerase (Q1CAN0; physiological direction right-to-left; by sequence model)
- Yersinia pestis bv. Antiqua (strain Nepal516): dxr, 1-deoxy-D-xylulose 5-phosphate reductoisomerase (Q1CFF1; physiological direction right-to-left; by sequence model)
- Yersinia pseudotuberculosis serotype I (strain IP32953): dxr, 1-deoxy-D-xylulose 5-phosphate reductoisomerase (Q667J3; physiological direction right-to-left; by sequence model)
- Yersinia pseudotuberculosis serotype IB (strain PB1/+): dxr, 1-deoxy-D-xylulose 5-phosphate reductoisomerase (B2JZ30; physiological direction right-to-left; by sequence model)
- Yersinia pseudotuberculosis serotype O:1b (strain IP 31758): dxr, 1-deoxy-D-xylulose 5-phosphate reductoisomerase (A7FFH3; physiological direction right-to-left; by sequence model)
- Yersinia pseudotuberculosis serotype O:3 (strain YPIII): dxr, 1-deoxy-D-xylulose 5-phosphate reductoisomerase (B1JQG4; physiological direction right-to-left; by sequence model)

Literature: PMID:19159292, PMID:16321944, PMID:9707569
